# hsa-miR-6502-5p

Organism: Homo sapiens
Source: miRTarBase
Content: experimentally tested microRNA to target interactions; genes are those of the organism named

Weak evidence from HITS-CLIP, PMID 19536157 (4):
- PLEKHG4 (pleckstrin homology and RhoGEF domain containing G4)
- RPS6KA1 (ribosomal protein S6 kinase A1)
- SCD5 (stearoyl-CoA desaturase 5)
- VPS13A (vacuolar protein sorting 13 homolog A)

Weak evidence from HITS-CLIP, PMID 21572407 (1):
SLC45A4

Weak evidence from HITS-CLIP, PMID 23313552 (1):
- PTGFRN (prostaglandin F2 receptor inhibitor)

Weak evidence from HITS-CLIP, PMID 23824327 (6):
- FAM227A (family with sequence similarity 227 member A)
- DYRK4 (dual specificity tyrosine phosphorylation regulated kinase 4)
- ZNF440 (zinc finger protein 440)
- STK17A (serine/threonine kinase 17a)
- SV2C (synaptic vesicle glycoprotein 2C)
- GPRIN3 (GPRIN family member 3)

Weak evidence from PAR-CLIP, PMID 20371350 (2):
SKI FRMD5

Weak evidence from PAR-CLIP, PMID 21572407 (2):
TARBP2 NDUFA6

Weak evidence from PAR-CLIP, PMID 22012620 (5):
- MSI2 (musashi RNA binding protein 2)
- MCM4 (minichromosome maintenance complex component 4)
- SHISA6 (shisa family member 6)
- NHSL2 (NHS like 2)
- PAK2 (p21 (RAC1) activated kinase 2)

Weak evidence from PAR-CLIP, PMID 22100165 (1):
SAMD9L

Weak evidence from PAR-CLIP, PMID 22291592 (4):
STRN, ADAMTS17, SLC35A1, SNX10

Weak evidence from PAR-CLIP, PMID 23446348 (2):
- TEP1 (telomerase associated protein 1)
- MARCHF6 (membrane associated ring-CH-type finger 6)

Weak evidence from PAR-CLIP, PMID 23592263 (2):
ARL5C UPK2

Weak evidence from PAR-CLIP, PMID 24398324 (1):
C6orf120

Weak evidence from PAR-CLIP, PMID 26701625 (1):
- REXO1 (RNA exonuclease 1 homolog)

Weak evidence from PAR-CLIP, PMID 27292025 (4):
- GCNT3 (glucosaminyl (N-acetyl) transferase 3, mucin type)
- RAD51 (RAD51 recombinase)
- RPL41 (ribosomal protein L41)
- SELENON (selenoprotein N)
